Molybdopterin biosynthesis in Heliobacterium modesticaldum (strain ATCC 51547 / Ice1)

Class: Cofactor biosynthesis

Member: GTP 3',8-cyclase, gene moaA (Helmi_00640), UniProt B0TI16, EC 4.1.99.22
  GTP + AH2 + S-adenosyl-L-methionine = (8S)-3',8-cyclo-7,8-dihydroguanosine 5'-triphosphate + 5'-deoxyadenosine + L-methionine + A + H(+) [RHEA:49576]
  Cofactors: [4Fe-4S] cluster
  Evidence for the pathway: by sequence model
Member: Cyclic pyranopterin monophosphate synthase, gene moaC (Helmi_00630), UniProt B0TI15, EC 4.6.1.17
  (8S)-3',8-cyclo-7,8-dihydroguanosine 5'-triphosphate = cyclic pyranopterin phosphate + diphosphate [RHEA:49580]
  Evidence for the pathway: by sequence model
